Ligand: veratridine
Type: natural product

Targets:
1. Nav1.1 [SCN1A] (activator, activation, family selective; human)
2. Nav1.2 [Scn2a] (activator, partial agonist, family selective; pKd 5.2; rat; PMID 6114956)
3. Nav1.3 [SCN3A] (activator, family selective; human)
4. Nav1.4 [Scn4a] (activator, partial agonist, family selective; rat; PMID 9482942)
5. Nav1.5 [Scn5a] (activator, partial agonist, family selective; pEC50 6.3; rat; PMID 2154667)
6. Nav1.6 [SCN8A] (activator, family selective; human)
7. Nav1.7 [SCN9A] (activator, family selective; human)
8. Nav1.8 [Scn10a] (activator; rat; PMID 17962978)